One subsystem of Szappanos2011_GeneticInteractionNetwork_YeastMetabolism (BioModels MODEL1107190000), a genome-scale metabolic model of Saccharomyces cerevisiae: 13 reactions and 16 genes.

reaction | equation | compartment | EC | gene rule | PMID
Deoxyribokinase | ATP + Deoxyribose => 2 Deoxy D ribose 5 phosphate + ADP + H | cytosol | 2.7.1.15 | RBK1 [YCR036W] | -
glucose 6 phosphate dehydrogenase endoplasmic reticulum | D Glucose 6 phosphate + NADP+ => 6 phospho D glucono 1 5 lactone + H + Nicotinamide adenine dinucleotide phosphate reduced | endoplasmic_Reticulum | 1.1.1.363, 1.1.1.49 | - | -
phosphoglucomutase | D Glucose 1 phosphate <=> D Glucose 6 phosphate | cytosol | 5.4.2.2 | PGM1 [YKL127W] or PGM2 [YMR105C] | -
glucose 6 phosphate dehydrogenase | D Glucose 6 phosphate + NADP+ => 6 phospho D glucono 1 5 lactone + H + Nicotinamide adenine dinucleotide phosphate reduced | cytosol | 1.1.1.49 | ZWF1 [YNL241C] | -
6 phosphogluconolactonase | 6 phospho D glucono 1 5 lactone + H2O => 6 Phospho D gluconate + H | cytosol | 3.1.1.31 | SOL1 [YNR034W] or SOL3 [YHR163W] or SOL4 [YGR248W] or SOL2 [YCR073W-A] | -
phosphogluconate dehydrogenase | 6 Phospho D gluconate + NADP+ => CO2 + Nicotinamide adenine dinucleotide phosphate reduced + D Ribulose 5 phosphate | cytosol | 1.1.1.44 | GND2 [YGR256W] or GND1 [YHR183W] | -
ribulose 5 phosphate 3 epimerase | D Ribulose 5 phosphate <=> D Xylulose 5 phosphate | cytosol | 5.1.3.1 | RPE1 [YJL121C] | -
transketolase | alpha D Ribose 5 phosphate + D Xylulose 5 phosphate <=> Glyceraldehyde 3 phosphate + Sedoheptulose 7 phosphate | cytosol | 2.2.1.1 | TKL2 [YBR117C] or TKL1 [YPR074C] | -
transaldolase | Glyceraldehyde 3 phosphate + Sedoheptulose 7 phosphate <=> D Erythrose 4 phosphate + D Fructose 6 phosphate | cytosol | 2.2.1.2 | TAL1 [YLR354C] or NQM1 [YGR043C] | -
transketolase | D Erythrose 4 phosphate + D Xylulose 5 phosphate <=> D Fructose 6 phosphate + Glyceraldehyde 3 phosphate | cytosol | 2.2.1.1 | TKL1 [YPR074C] or TKL2 [YBR117C] | -
ribose 5 phosphate isomerase | alpha D Ribose 5 phosphate <=> D Ribulose 5 phosphate | cytosol | 5.3.1.6 | RKI1 [YOR095C] | -
phosphopentomutase | alpha D Ribose 1 phosphate <=> alpha D Ribose 5 phosphate | cytosol | 5.4.2.7 | PGM1 [YKL127W] or PGM2 [YMR105C] | -
ribokinase | ATP + D Ribose => ADP + H + alpha D Ribose 5 phosphate | cytosol | 2.7.1.15 | RBK1 [YCR036W] | -

Subsystem: Pentose Phosphate Pathway